MNXR184208: reaction in the MetaNetX namespace

Reaction: beta-amyrin (MNXM1077) + Reduced flavin (MNXM728242) + O2 (MNXM735438) = Flavin (MNXM729101) + sophoradiol (MNXM736973) + H2O (WATER)
Not balanced or not checked.
EC numbers: 1.14.14.M31

The same reaction in each source database:
- ModelSEED rxn41710: O2 + beta-Amyrin + Reduced flavin = H2O + H+ + Flavin + Sophoradiol
